tetrachlorocatechol:oxygen 1,2-oxidoreductase
KEGG reaction R09134

Equation
Tetrachlorocatechol + Oxygen <=> Tetrachloro-cis,cis-muconate

Compounds
* Oxygen (C00007, O2)
* Tetrachlorocatechol (C18240, C6H2Cl4O2)
* Tetrachloro-cis,cis-muconate (C18241, C6H2Cl4O4)

Substrate-product pairs
* Tetrachlorocatechol / Tetrachloro-cis,cis-muconate (RC01366)

Pathways
* Chlorocyclohexane and chlorobenzene degradation (map00361)
* Microbial metabolism in diverse environments (map01120)

Enzymes
* 1.99.2.3 Transferred to (EC 1.13.11.1)

Orthologs
* catechol 1,2-dioxygenase (catA, K03381)
